Pathway figure: Targeting the PI3K/AKT/mTOR pathway: potential for lung cancer treatment
Paper: Targeting the PI3K/AKT/mTOR pathway: potential for lung cancer treatment. Haiying Cheng, et al. Lung Cancer Manag. 2014 Jan 1;3(1):67-75. PMC4203662, Figure 1
Possible Homo sapiens genes, matched automatically to the figure's text: PDK1, PTEN, SGK1

Caption: PI3K consists of a family of lipid kinases and class IA PI3Ks are made up of a catalytic p110 subunit and a regulatory p85 subunit. RTKs are the principle proteins upstream of PI3Ks. Following ligand binding and RTK activation, p110 subunit is free to catalyze the phosphorylation of PIP2 to PIP3, which subsequently locates AKT to the plasma membrane. AKT is fully activated when its T308 and S473 are phosphorylated by PDK1 and mTORC2. Once activated, AKT separates from the plasma membrane and phosphorylates a wave of targets to promote cell survival, proliferation, mobility and metabolism. The mTOR is a serine/threonine kinase. It associates with different proteins to form two structurally and functionally distinct complexes, mTORC1 and mTORC2. The key components of mTORC1 include mTOR, RAPTOR, mLST8 and PRAS40. The mTORC1 signaling can be initiated by AKT, ERK1/2 and changes to the energy status of cells. The mTORC1 pathway promotes protein translation and cell growth predominantly through activating S6K and inhibiting eIF4E. The mTORC2 complex is mainly made up of mTOR, RICTOR, mLST8, PROTOR1 and mSIN1. The principle downstream targets of mTORC2 include AKT, SGK1 and PKC. The PI3K/AKT/mTOR signaling is controlled by several negative regulators. For example, PI3K phosphorylates PIP2 to active PIP3, whereas the tumor suppressor PTEN converts PIP3 to inactive PIP2 and, thereby, impairs AKT activation. As a downstream target of mTORC1, S6K also mediates negative feedback through degradation of IRS-1 and IRS-2 and subsequently weakens the PI3K activation by IGF receptor signaling. The PI3K/AKT/mTOR axis communicates with other pathways, such as the RAS/RAF/MEK/ERK cascade and PI3K can also be activated through RAS. Arrows represent activation, whereas bars represent inhibition.IRS: Insulin receptor substrate; mTORC2: mTOR complex 2; PDK1: Phosphoinositide-dependent kinase 1; PIP2: Phosphatidylinositol bisphosphate; PIP3: Phosphatidylinositol triphosphate; PTEN: Phosphatase and tensin homolog; RTK: Receptor tyrosine kinase; SGK1: Serum/glucocorticoid-regulated kinase 1.
